YNCG0020C (SGD:S000006565)
GO-CAM causal activity model. Organism: Saccharomyces cerevisiae S288C.

Annotated activities:
- YNCG0020C acts in translational elongation [curator inference: PMID 9023104]
- YNCG0020C has ribosome binding [direct assay: PMID 10024171]
- YNCG0020C has triplet codon-amino acid adaptor activity [match to sequence model: PMID 9023104]
Other statements:
- YNCG0020C (located in cytosol) [curator inference: PMID 9023104]